Organism: Homo sapiens
Source: HGNC, mainclass

Members (5):
- TSPYL1, TSPYL2, TSPYL4, TSPYL5, TSPYL6

Category: TSPYL family